Organism: Homo sapiens
Source: PhosphoSitePlus regulatory sites

Modified sites with a known effect (1):
- K129 ubiquitylation: QLVSQVGkELLRLAY | domain RTP801_C | function: molecular association, regulation | protein binding: HSC70 (induced) | PMID 36170669

Protein: DDIT4 (DNA damage inducible transcript 4)
UniProt: Q9NX09
